MNXR174953: oligopeptide-transporting ATPase

Reaction: angiotensin I [side 1] + H(+) [side 1] + ADP [side 1] + phosphate [side 1] = angiotensin I [side 2] + ATP [side 1] + H2O [side 1]
Mass and charge balanced. Transport between compartments.
Compounds:
- angiotensin I (MNXM10710; chebi:147350), C62H89N17O14, charge 0, SMILES CC[C@H](C)[C@H](NC(=O)[C@H](CC1=CC=C(O)C=C1)NC(=O)[C@@H](NC(=O)[C@H](CCCNC(N)=[NH2+])NC(=O)[C@@H]([NH3+])CC(=O)[O-])C(C)C)C(=O)N[C@@H](CC1=CN=CN1)C(=O)N1CCC[C@H]1C(=O)N[C@@H](CC1=CC=CC=C1)C(=O)N[C@@H](CC1=CNC=N1)C(=O)N[C@@H](CC(C)C)C(=O)[O-]
- H(+) (MNXM1; mnx:PROTON), H, charge 1, SMILES [H+]
- ADP (MNXM40333; chebi:456216), C10H12N5O10P2, charge -3, SMILES NC1=NC=NC2=C1N=CN2[C@@H]1O[C@H](COP(=O)([O-])OP(=O)([O-])[O-])[C@@H](O)[C@H]1O
- phosphate (MNXM9; chebi:43474), HO4P, charge -2, SMILES [H]OP(=O)([O-])[O-]
- ATP (MNXM3; chebi:30616), C10H12N5O13P3, charge -4, SMILES NC1=NC=NC2=C1N=CN2[C@@H]1O[C@H](COP(=O)([O-])OP(=O)([O-])OP(=O)([O-])[O-])[C@@H](O)[C@H]1O
- H2O (WATER; mnx:WATER), H2O, charge 0, SMILES [H]O[H]
EC numbers: 3.6.3.23 (Transferred entry: 7.4.2.6)

The same reaction in each source database:
- ModelSEED rxn18641 (oligopeptide-transporting ATPase; 3.6.3.23-RXN.ce.metaexp.CPD-13004_CPD-13004; ATP phosphohydrolase (oligopeptide-importing); oligopeptide permease): H2O [inside] + ATP [inside] + Angiotensin I [outside] = ADP [inside] + Phosphate [inside] + H+ [inside] + Angiotensin I [inside]
